MYO5B: innate immunity interactions
Curated in InnateDB. Organism: Homo sapiens.

- BNIP2 interacts with MYO5B (physical association). two hybrid, PMID 25416956
- MYO5B interacts with CFTR (physical association). coimmunoprecipitation, epithelial cell of lung, lung adenocarcinoma cell line, PMID 17462998
- MYO5B interacts with RAB11A (physical association). coimmunoprecipitation, epithelial cell of lung, lung adenocarcinoma cell line, PMID 17462998